Protein: EPB41 (erythrocyte membrane protein band 4.1)
Organism: Homo sapiens
Source: PhosphoSitePlus regulatory sites
Protein type: Cytoskeletal
UniProt: P11171-2

Modified sites with a known effect (5):
- Y13 phosphorylation: SLLDDTVyECVVEKH | domain FERM_N | process: cytoskeletal reorganization | PMID 20206558
- T60 phosphorylation: LKASNGDtPTHEDLT | function: molecular association, regulation; intracellular localization | process: cell cycle regulation | protein binding: NuMA-1 (induced); TUBA4A (induced) | note: Also associates  with tubulin and NuMA in vivo. Mutant EPB41 T60A-S679A abolishes localization to the mitotic spindle. | PMID 15525677
- S312 phosphorylation: QAQTRQAsALIDRPA | domain FA | function: molecular association, regulation; protein conformation | process: cytoskeletal reorganization | protein binding: XK (induced); SPTA1 (disrupted); DARC (induced); GPC1 (induced) | note: interactions are induced by phosphorylation of either of the sites | PMID 21542582
- S331 phosphorylation: RTASKRAsRSLDGAA | domain FA | function: molecular association, regulation; protein conformation | process: cytoskeletal reorganization | protein binding: XK (induced); SPTA1 (disrupted); DARC (induced); GPC1 (induced) | note: interactions are induced by phosphorylation of either of the sites | PMID 21542582
- S679 phosphorylation: DKRLSTHsPFRTLNI | domain SAB | function: molecular association, regulation; intracellular localization | process: cell cycle regulation | protein binding: NuMA-1 (induced); TUBA4A (induced) | note: Also associates  with tubulin and NuMA in vivo. Mutant EPB41 T60A-S679A abolishes localization to the mitotic spindle. | PMID 15525677
